Relations of Homo sapiens TRHR in Comparative Toxicogenomics Database, through Pathway Commons
Pathway Commons computed the links between genes from records about chemicals. Many just mean that two genes share a chemical or a treatment in the cited papers.

TRHR is affected by 2,2',4,4',5,5'-hexachlorobiphenyl [PMID 22889935]; 4,4'-sulfonyldiphenol [PMID 31601247]; CGP 52608 [PMID 28238834]; aflatoxin B1 [PMID 27153756]; anthra[1,9-cd]pyrazol-6(2H)-one [PMID 22889935]; benzo[a]pyrene [PMID 27901495]; valproic acid [PMID 29154799].
TRHR is in a complex with RORA.